Left side:
- a 2,3-diacyl-sn-glycerol [2,3-diacyl-sn-glycerol]: CHEBI:75524; formula C5H6O5R2, charge 0; SMILES [1*]C(=O)OC[C@@H](CO)OC([2*])=O
- H2O [water]: CHEBI:15377; formula H2O, charge 0; SMILES O
Right side:
- a 3-acyl-sn-glycerol [3-acyl-sn-glycerol]: CHEBI:64760; formula C4H7O4R, charge 0; SMILES *C(=O)OC[C@H](O)CO
- a fatty acid [fatty acid anion]: CHEBI:28868; formula CO2R, charge -1; SMILES *C(=O)[O-]
- H(+) [hydron]: CHEBI:15378; formula H, charge 1; SMILES [H+]
Reaction SMILES (left to right): [1*]C(=O)OC[C@@H](CO)OC([2*])=O.[H]O[H]>>*C(=O)OC[C@H](O)CO.*C(=O)[O-].[H+]
Status: approved, chemically balanced.

Literature: PMID:9442064

These participants make up RHEA:44176: a 2,3-diacyl-sn-glycerol + H2O = a 3-acyl-sn-glycerol + a fatty acid + H(+)
Gene Ontology function: GO:0120516 diacylglycerol lipase activity
Specific form of: a 1,2-diacylglycerol + H2O = a 1-acylglycerol + a fatty acid + H(+) (RHEA:44712)
